Pathway figure: Biosynthetic pathway of the ergot alkaloid biosynthesis of C
Paper: Alkaloid Cluster Gene ccsA of the Ergot Fungus Claviceps purpurea Encodes Chanoclavine I Synthase, a Flavin Adenine Dinucleotide-Containing Oxidoreductase Mediating the Transformation of N-Methyl-Dimethylallyltryptophan to Chanoclavine I  . Nicole Lorenz, et al. Appl Environ Microbiol. 2010 Mar;76(6):1822-1830. PMC2838005, FIG. 1

Caption: Biosynthetic pathway of the ergot alkaloid biosynthesis of C. purpurea. Genes analyzed so far have been assigned to the corresponding enzyme at the corresponding position within the pathway. DMAPP, dimethylallyldiphosphate; DMAT, dimethylallyltryptophan; Me-DMAT, N-methyl-DMAT. (Adapted from reference with permission of Wiley-VCH Verlag GmbH & Co. KGaA.)
